Reaction: 12-methyl-3-hydroxy-tetra-decanoyl-ACP = 12-methyl-trans-tetra-dec-2-enoyl-ACP + H2O
Not balanced or not checked.
Compounds:
- 12-methyl-3-hydroxy-tetra-decanoyl-ACP (MNXM1091591; biggM:12m3htdACP)
- 12-methyl-trans-tetra-dec-2-enoyl-ACP (MNXM1091595; biggM:12methtetdec2)
- H2O (WATER; mnx:WATER), H2O, charge 0, SMILES [H]O[H]

The same reaction in each source database:
- BiGG: H2O H2O + 12-methyl-trans-tetra-dec-2-enoyl-ACP = 12-methyl-3-hydroxy-tetra-decanoyl-ACP

Names: 12-methyl-3-hydroxy-tetra-decanoyl-ACP hydro-lyase

Source identifiers: BiGG 12M3HTDH
MetaNetX MNXR153768
